MNXR130921: chymase

Reaction: Peptide (MNXM1104003) + Ile-Leu (MNXM727671) = Neurotensin (MNXM1105072) + H2O (WATER)
Not balanced or not checked.
EC numbers: 3.4.21.39 (chymase)

The same reaction in each source database:
- SABIO-RK 11926: H2O + Neurotensin = Peptide + Ile-Leu
